MNXR158254: Long-Chain-Fatty-Acid Coenzyme A Ligase

Reaction: tridecanoyl-CoA(4-) (MNXM1106158) + diphosphate (MNXM11) + H(+) (MNXM1) + AMP (MNXM728294) = tridecanoic acid (MNXM22174) + ATP (MNXM3) + CoA (MNXM727276)
Mass and charge balanced.

The same reaction in each source database:
- BiGG HMR_0192 (Long-Chain-Fatty-Acid Coenzyme A Ligase): AMP C10H12N5O7P + Diphosphate + Tridecanoyl Coenzyme A = ATP C10H12N5O13P3 + Coenzyme A + Tridecanoic Acid
- BiGG HMR_2943 (Long-Chain-Fatty-Acid Coenzyme A Ligase): AMP C10H12N5O7P + Diphosphate + Tridecanoyl Coenzyme A = Coenzyme A + ATP C10H12N5O13P3 + Tridecanoic Acid
- VMH HMR_0192: ATP + Coenzyme A + Tridecanoic acid => AMP + Diphosphate + Tridecanoyl-CoA
- VMH HMR_2943: ATP + Coenzyme A + Tridecanoic acid => AMP + Diphosphate + Tridecanoyl-CoA
